MNXR186606: reaction in the MetaNetX namespace

Reaction: 3-dehydro-6alpha-hydroxyteasterone (MNXM147778) + Flavin (MNXM729101) + H2O (WATER) = Reduced flavin (MNXM728242) + 3-dehydro-6-deoxoteasterone (MNXM732213) + O2 (MNXM735438)
Not balanced or not checked.
Compounds:
- 3-dehydro-6alpha-hydroxyteasterone (MNXM147778; chebi:188496), C28H48O4, charge 0, SMILES CC(C)[C@H](C)[C@@H](O)[C@H](O)[C@@H](C)[C@H]1CC[C@H]2[C@@H]3C[C@H](O)[C@H]4CC(=O)CC[C@]4(C)[C@H]3CC[C@]12C
- Flavin (MNXM729101; seedM:cpd11630), C12H9N4O2*, charge 0, SMILES [*]N1C2=CC(C)=C(C)C=C2N=C2C(=O)NC(=O)N=C21
- H2O (WATER; mnx:WATER), H2O, charge 0, SMILES [H]O[H]
- Reduced flavin (MNXM728242; seedM:cpd21035), C12H11N4O2*, charge 0, SMILES [*]N1C2=CC(C)=C(C)C=C2NC2C(=O)NC(=O)N=C21
- 3-dehydro-6-deoxoteasterone (MNXM732213; chebi:20710), C28H48O3, charge 0, SMILES CC(C)[C@H](C)[C@@H](O)[C@H](O)[C@@H](C)[C@H]1CC[C@H]2[C@@H]3CC[C@H]4CC(=O)CC[C@]4(C)[C@H]3CC[C@]12C
- O2 (MNXM735438; chebi:15379), O2, charge 0, SMILES O=O

The same reaction in each source database:
- ModelSEED rxn45961: O2 + 3-Dehydro-6-deoxoteasterone + Reduced flavin = H2O + H+ + Flavin + 3-dehydro-6-hydroxyteasterone
